Pathway figure: BAP1 nuclear and cytoplasmic physiologic activities
Paper: Biological Mechanisms and Clinical Significance of BAP1 Mutations in Human Cancer. Michele Carbone, et al. Cancer Discov. ;10(8):1103-1120. PMC8006752, F1
Possible Homo sapiens genes, matched automatically to the figure's text: RAD51, ASXL1, INO80, BAP1, ASXL2, BARD1, ASXL3, FOXK1, FOXK2, OGT, SLC7A11, MCU, BRCA1

Caption: BAP1 nuclear and cytoplasmic physiologic activities. BAP1 nuclear activities (top). BAP1 stabilizes and recruits INO80 to replication forks, via the interaction with H2A-Ub, for efficient replication fork progression and DNA replication, thereby ensuring genome stability (, ). Nuclear BAP1 regulates gene expression through effects on a number of epigenetic modifications and interaction with transcription factors. The interaction of BAP1–ASXL1 with HCF1–FOXK1 allows deubiquitylation and thereby stabilization of OGT, HCF1, and potentially other unknown targets to regulate transcription. The BAP1–ASXL1–HCF1–OGT complex localizes on numerous gene-regulatory elements, possibly through factors such as FOXK1, and functions as either a gene-specific activator or repressor complex on distinct genes (–). BAP1 suppresses tumor development by repressing SLC7A11 expression through regulation of H2A-Ub levels on the SLC7A11 promoter and inducing ferroptosis. SLC7A11 imports extracellular cystine, which is subsequently converted to cysteine in cells; cysteine is a rate-limiting precursor for glutathione (GSH) biosynthesis; GSH is used as a cofactor by glutathione peroxidase 4 to reduce lipid reactive oxygen species (ROS) to lipid alcohols; overproduction of lipid ROS in cells results in ferroptosis (). By binding BARD1 (), BAP1 participates in the double-strand DNA break repair process (, ). This RAD51-dependent DNA repair pathway is highly regulated and includes many proteins that, in addition to BARD1, may also be substrates for BAP1-mediated ubiquitin hydrolysis. Exposure to DNA-damaging agents, such as asbestos, UV light, and ionizing radiation, induces DNA damage that is rapidly repaired with the help of nuclear BAP1. BAP1 cytoplasmic activities (bottom). The integrity of the IP3R3 ER channels requires the presence of normal amounts of BAP1 that remove ubiquitin from IP3R3. The balance between ubiquitylation mediated by FBXL2 () and deubiquitylation mediated by BAP1 () maintains a proper amount of IP3R3 required for Ca2+ transfer from the ER to the mitochondria. Mitochondria need Ca2+ for oxidative phosphorylation; however, higher than physiologic Ca2+ concentrations in the mitochondria cause apoptosis, a mechanism used to eliminate cells that accumulate extensive DNA damage that cannot be repaired. This mechanism prevents cells with DNA damage from propagating, thus preventing cancer development (). MCU, mitochondrial calcium uniporter.
